Reaction: H+ + NADPH + 5-Hydroxy-1,4-naphthoquinone <-> NADP+ + 1,4,5-Naphthalenetriol (SABIO-RK)

Homo sapiens: With NAD(+) or NADP(+) as acceptor (EC 1.1.1), CBR4 (Q8N4T8). Source: Human carbonyl reductase 4 is a mitochondrial NADPH-dependent quinone reductase (PMID 19000905).
  - H+ + NADPH + 5-Hydroxy-1,4-naphthoquinone => 1,4,5-Naphthalenetriol + NADP+; tissue liver; recombinant; pH 7.4, 25 °C; kcat 0.19 s^-1, Km(5-Hydroxy-1,4-naphthoquinone) 3e-06 M, concentration(NADPH) 0.0001 M, kcat/Km(5-Hydroxy-1,4-naphthoquinone) 6.333e+04 M^-1 s^-1
Mycobacterium tuberculosis: NAD(P)H dehydrogenase (quinone) (EC 1.6.5.2), lpdA (P9WHH7). Source: Characterization of a new member of the flavoprotein disulfide reductase family of enzymes from Mycobacterium tuberculosis (PMID 15456792).
  - H+ + 5-Hydroxy-1,4-naphthoquinone + NADPH => NADP+ + 1,4,5-Naphthalenetriol; cofactor FAD; rate law Ping Pong; recombinant; pH 7.5, 25 °C; Km(5-Hydroxy-1,4-naphthoquinone) 3.9e-07 ± 4e-08 M, kcat/Km(NADPH) 1.8e+04 ± 3000 M^-1 s^-1, kcat 0.0079 ± 0.0002 s^-1, Km(NADPH) 4.4e-07 ± 6e-08 M, kcat/Km(5-Hydroxy-1,4-naphthoquinone) 2e+04 ± 2000 M^-1 s^-1
Mycobacterium tuberculosis: mycothione reductase (EC 1.8.1.15), mtr (P9WHH3). Source: Expression, purification, and characterization of Mycobacterium tuberculosis mycothione reductase (PMID 10512639).
  - NADPH + 5-Hydroxy-1,4-naphthoquinone + H+ => NADP+ + 1,4,5-Naphthalenetriol; cofactor FAD; rate law Michaelis-Menten; recombinant; pH 7.6; Km(5-Hydroxy-1,4-naphthoquinone) 0.00054 ± 6e-05 M, concentration(NADPH) 0.0002 M
Rattus norvegicus: thioredoxin-disulfide reductase (EC 1.8.1.9), Txnrd1 (O89049). Source: Interactions of quinones with thioredoxin reductase: a challenge to the antioxidant role of the mammalian selenoprotein (PMID 14604985).
  - NADPH + 5-Hydroxy-1,4-naphthoquinone + H+ => 1,4,5-Naphthalenetriol + NADP+; rate law Ping Pong; recombinant; pH 7, 25 °C; kcat 4.9 ± 0.2 s^-1, concentration(5-Hydroxy-1,4-naphthoquinone) 0 to 5e-05 M, kcat/Km(5-Hydroxy-1,4-naphthoquinone) 2.1e+06 ± 1e+05 M^-1 s^-1
  - H+ + 5-Hydroxy-1,4-naphthoquinone + NADPH => NADP+ + 1,4,5-Naphthalenetriol; inhibited by Aurothioglucose; rate law Inhibition; recombinant; pH 7, 25 °C; concentration(unknown compound) 6e-07 M, kcat/Km(5-Hydroxy-1,4-naphthoquinone) 2.5e+06 ± 2e+05 M^-1 s^-1, kcat 3.5 ± 0.3 s^-1, concentration(Aurothioglucose) 0 to 1e-06 M